A compound

Properties:
  Formula: C19H22O5
  Exact mass: 330.1467
  Mol weight: 330.37

Reactions:
  2,3-Dehydro-gibberellin A9 <=> this compound (R06350, EC 1.14.11.-)
  Gibberellin A4 <=> this compound (R06617)
  this compound <=> Gibberellin A3 (R06618)

Pathways:
  Diterpenoid biosynthesis (map00904)
  Biosynthesis of secondary metabolites (map01110)

Classification:
  Lipids > PR  Prenol lipids > PR01 Isoprenoids > PR0104 C20 isoprenoids (diterpenes) > PR010417 Gibberellins
  Phytochemical compounds > Terpenoids > Diterpenoids (C20) > Gibberellins

The compound described above: Gibberellin A7
KEGG compound C11867

Cross-references:
  CAS: 510-75-8
  PubChem: 14029
  ChEBI: 32903
  LIPIDMAPS: LMPR0104170024
  KNApSAcK: C00000007
  J-GLOBAL: J4.737F
